Kinase: CSNK2A1 (casein kinase 2 alpha 1)
Species: Bos taurus
Database: PhosphoSitePlus kinase-substrate dataset
Notation: residue and position, then seven residues on each side, with modifiable residues in lower case

Substrates (17):
- FDX1 (ferredoxin 1): T129 FEKLEAItDEENDML in Fer2 (in vitro, human kinase); T129 FEKLEAItDEENDML in Fer2 (in vitro)
- CLTB (clathrin light chain B): S11 DFGFFSSsEsGAPEA in Clathrin_lg_ch (in vitro, human kinase); S13 GFFSSsEsGAPEAAE in Clathrin_lg_ch (in vitro, human kinase)
- DDHD1 (DDHD domain containing 1): S716 AKDPTSIsENEGIST in DDHD (in vitro, human kinase); S93 SDDNYDFsSAESGSS (in vitro, human kinase); S105 GSSLRYYsEGESGGG (in vitro, human kinase)
- IBSP (integrin binding sialoprotein): S86 EEEEEETsNEEGNNG in BSP_II (in vitro, human kinase); S106 DENEDEEsEAENTTL in BSP_II (in vitro, human kinase); S76 ENGNGDssEEEEEEE in BSP_II (in vitro, human kinase); S67 VQsSsDssEENGNGD in BSP_II (in vitro, human kinase); S98 NNGGNEDsDENEDEE in BSP_II (in vitro, human kinase); S64 RFAVQsSsDssEENG in BSP_II (in vitro, human kinase); S154 KATKEDEsDEEEEEE in BSP_II (in vitro, human kinase); S66 AVQsSsDssEENGNG in BSP_II (in vitro, human kinase); S62 LKRFAVQsSsDssEE in BSP_II (in vitro, human kinase); S300 YKGRGYDsYDGQDYY in BSP_II (in vitro, human kinase); S75 EENGNGDssEEEEEE in BSP_II (in vitro, human kinase); S31 RRAKLEDsEENGVFK in BSP_II (in vitro, human kinase)
- HMGN1 (high mobility group nucleosome binding domain 1): S90 KNEESPAsDEAEEKE in HMG14_17 (in vitro, human kinase); S100 AEEKEAKsD______ (in vitro, human kinase)
- USO1 (USO1 vesicle transport factor): S941 EEEDELEsGDQDDED in Uso1_p115_C (in vitro, human kinase)
- LDLR (low density lipoprotein receptor): S258 YPSRQMVsLEDDVA_ (in vitro, human kinase)
- ARRB2 (arrestin beta 2): T382 EFETNYAtDDDIVFE (in vivo, human kinase)
- S100B (S100 calcium binding protein B): S63 KVMETLDsDGDGECD in EF-hand_1 (in vitro, human kinase)
- CPLX2 (complexin 2): S115 EEEEEEEsILDTVLK in Synaphin (in vitro, human kinase)
- PRKAR2A (protein kinase cAMP-dependent type II regulatory subunit alpha): S77 DAVADsEsEDEEDLD (in vitro, rabbit kinase); S75 VADAVADsEsEDEED (in vitro, rabbit kinase); S77 DAVADsEsEDEEDLD (in vitro); S75 VADAVADsEsEDEED (in vitro)
- NEFL (neurofilament light chain): S473 EAKDEPPsEGEAEEE (in vitro)
- PPP1R8 (protein phosphatase 1 regulatory subunit 8): S204 KNsRVTFsEDDEIIN (in vitro, human kinase); T161 LGLPEEEtELDNLTE (in vitro, human kinase)
- AHSG (alpha 2-HS glycoprotein): S323 SGVAsVEssSGEAFH (in vitro, human kinase); S324 GVAsVEssSGEAFHV (in vitro, human kinase); S320 HTFSGVAsVEssSGE (in vitro, human kinase)
- PPP1R1B (protein phosphatase 1 regulatory inhibitor subunit 1B): S45 LFRLsEHsSPEEEAS in DARPP-32 (in vitro); S42 PAMLFRLsEHsSPEE in DARPP-32 (in vitro); S102 NLGENQAsEEEDELG in DARPP-32 (in vitro)
- SYT1 (synaptotagmin 1): T129 DDAETGLtDGEEKEE (in vitro)
- CPLX1 (complexin 1): S115 AAEEEDEsILDTVIK in Synaphin (in vitro, human kinase)
